Organism: Mus musculus

Ligands in cell-cell communication lists:
1. Wnt7a (Protein Wnt-7a): listed by CellTalkDB, ConnectomeDB2025, LIANA mouse consensus; inferred from the human pair; PMID 30304675
2. Mmp9 (Matrix metalloproteinase-9): listed by ConnectomeDB2025, LIANA mouse consensus; inferred from the human pair; PMID 29874120
3. Wnt7b (Protein Wnt-7b): listed by ConnectomeDB2025; inferred from the human pair; PMID 30304675

Receptor: Reck
Protein name: Reversion-inducing cysteine-rich protein with Kazal motifs